cortisol glycolaldehyde-lyase [11beta-hydroxyandrostenedione-forming]
KEGG reaction R13669

## Equation
Cortisol <=> 11beta-Hydroxyandrost-4-ene-3,17-dione + Glycolaldehyde
